Left side:
- N,N-dihydroxy-L-valine [N,N-dihydroxy-L-valinate]: CHEBI:61142; formula C5H10NO4, charge -1; SMILES CC(C)[C@@H](C(=O)[O-])N(O)O
- H(+) [hydron]: CHEBI:15378; formula H, charge 1; SMILES [H+]
Right side:
- (E)-2-methylpropanal oxime: CHEBI:61143; formula C4H9NO, charge 0; SMILES CC(C)/C=N/O
- CO2 [carbon dioxide]: CHEBI:16526; formula CO2, charge 0; SMILES O=C=O
- H2O [water]: CHEBI:15377; formula H2O, charge 0; SMILES O
Reaction SMILES (left to right): CC(C)[C@@H](C(=O)[O-])N(O)O.[H+]>>[H]/C(=N\O)C(C)C.O=C=O.[H]O[H]
Status: approved, chemically balanced.

Literature: PMID:10636899, PMID:15122013

These participants make up RHEA:30499: N,N-dihydroxy-L-valine + H(+) = (E)-2-methylpropanal oxime + CO2 + H2O
Cross-references: MetaCyc RXN-5065; KEGG R10033
Comment: RHEA:30499 part of RHEA:28606. This reaction might be spontaneous
